L-histidine biosynthesis in Thermotoga sp. (strain RQ2)

Class: Amino-acid biosynthesis

Sub-pathway: L-histidine from 5-phospho-alpha-D-ribose 1-diphosphate
Step 1 of 9: ATP phosphoribosyltransferase, gene hisG (TRQ2_1766), UniProt B1L867, EC 2.4.2.17
  1-(5-phospho-beta-D-ribosyl)-ATP + diphosphate = 5-phospho-alpha-D-ribose 1-diphosphate + ATP [RHEA:18473]
  Location: Cytoplasm
  Function: Catalyzes the condensation of ATP and 5-phosphoribose 1-diphosphate to form N'-(5'-phosphoribosyl)-ATP (PR-ATP). Has a crucial role in the pathway because the rate of histidine biosynthesis seems to be controlled primarily by regulation of HisG enzymatic activity.
  Evidence for the pathway: by sequence model
Step 4 of 9: 1-(5-phosphoribosyl)-5-[(5-phosphoribosylamino)methylideneamino] imidazole-4-carboxamide isomerase, gene hisA (TRQ2_1771), UniProt B1L872, EC 5.3.1.16
  1-(5-phospho-beta-D-ribosyl)-5-[(5-phospho-beta-D-ribosylamino)methylideneamino]imidazole-4-carboxamide = 5-[(5-phospho-1-deoxy-D-ribulos-1-ylimino)methylamino]-1-(5-phospho-beta-D-ribosyl)imidazole-4-carboxamide [RHEA:15469]
  Location: Cytoplasm
  Evidence for the pathway: by sequence model
Step 5 of 9: Imidazole glycerol phosphate synthase subunit HisF, gene hisF (TRQ2_1772), UniProt B1L873, EC 4.3.2.10
  5-[(5-phospho-1-deoxy-D-ribulos-1-ylimino)methylamino]-1-(5-phospho-beta-D-ribosyl)imidazole-4-carboxamide + L-glutamine = D-erythro-1-(imidazol-4-yl)glycerol 3-phosphate + 5-amino-1-(5-phospho-beta-D-ribosyl)imidazole-4-carboxamide + L-glutamate + H(+) [RHEA:24793]
  Location: Cytoplasm
  Function: IGPS catalyzes the conversion of PRFAR and glutamine to IGP, AICAR and glutamate. The HisF subunit catalyzes the cyclization activity that produces IGP and AICAR from PRFAR using the ammonia provided by the HisH subunit.
  Evidence for the pathway: by sequence model
Step 6 of 9: Imidazoleglycerol-phosphate dehydratase, gene hisB (TRQ2_1769), UniProt B1L870, EC 4.2.1.19
  D-erythro-1-(imidazol-4-yl)glycerol 3-phosphate = 3-(imidazol-4-yl)-2-oxopropyl phosphate + H2O [RHEA:11040]
  Location: Cytoplasm
  Evidence for the pathway: by sequence model
Step 7 of 9: Histidinol-phosphate aminotransferase, gene hisC (TRQ2_1768), UniProt B1L869, EC 2.6.1.9
  L-histidinol phosphate + 2-oxoglutarate = 3-(imidazol-4-yl)-2-oxopropyl phosphate + L-glutamate [RHEA:23744]
  Cofactors: pyridoxal 5'-phosphate
  Evidence for the pathway: by sequence model
